MNXR187418: reaction in the MetaNetX namespace

Reaction: 2 beta-D-glucose + PA-N + 2 H2O = O2 + 2R-3S-Flavan-3-O-glucosides + 2R-3R-Flavan-3-O-glucosides
Not balanced or not checked.
Compounds:
- beta-D-glucose (MNXM1364060; chebi:15903), C6H12O6, charge 0, SMILES OC[C@H]1O[C@@H](O)[C@H](O)[C@@H](O)[C@@H]1O
- PA-N (MNXM740238; seedM:cpd27774), C30H10O4*16, charge 0, SMILES [*]C1=CC2=C(C([*])=C1[*])C(C1=C([*])C([*])=C([*])C3=C1OC(C1=C([*])C([*])=C([*])C([*])=C1[*])C(O)C3)C(O)C(C1=C([*])C([*])=C([*])C([*])=C1[*])O2
- H2O (WATER; mnx:WATER), H2O, charge 0, SMILES [H]O[H]
- O2 (MNXM735438; chebi:15379), O2, charge 0, SMILES O=O
- 2R-3S-Flavan-3-O-glucosides (MNXM744253; seedM:cpd36546), C21H16O8*8, charge 0, SMILES [*]C1=C([*])C([*])=C2O[C@H](C3=C([*])C([*])=C([*])C(O[C@@H]4O[C@H](CO)[C@@H](O)[C@H](O)[C@H]4O)=C3[*])[C@@H](O)CC2=C1[*]
- 2R-3R-Flavan-3-O-glucosides (MNXM744262; seedM:cpd36581), C21H16O8*8, charge 0, SMILES [*]C1=C([*])C([*])=C2O[C@H](C3=C([*])C([*])=C([*])C(O[C@@H]4O[C@H](CO)[C@@H](O)[C@H](O)[C@H]4O)=C3[*])[C@H](O)CC2=C1[*]

The same reaction in each source database:
- ModelSEED rxn47395: O2 + 6 H+ + 2R-3S-Flavan-3-O-glucosides + 2R-3R-Flavan-3-O-glucosides = 2 H2O + 2 beta-D-Glucose + PA-N
